Organism: Homo sapiens

Receptors in cell-cell communication lists:
MTNR1A (Melatonin receptor type 1A): listed by Baccin 2019 (via LIANA), CellTalkDB, HPMR (via LIANA), LIANA consensus, LRdb, NicheNet v1, NicheNet v2, OmniPath ligrecextra, Ramilowski 2015, connectomeDB2020, iTALK; secreted ligand; literature supported; stimulation; PMID 12943195
MTNR1B (Melatonin receptor type 1B): listed by Baccin 2019 (via LIANA), CellTalkDB, LIANA consensus, LRdb, NicheNet v1, NicheNet v2, OmniPath ligrecextra, Ramilowski 2015, connectomeDB2020, iTALK; secreted ligand; literature supported; stimulation; PMID 12943195

Ligand: AANAT
Protein name: Serotonin N-acetyltransferase